IL22: innate immunity interactions
Curated in InnateDB. Organism: Homo sapiens.

- IFNAR2 interacts with IL22 (physical association). coimmunoprecipitation, PMID 10875937
- IL22 interacts with IL22RA2 (physical association). x-ray crystallography, PMID 19193995; x-ray crystallography, PMID 19285080
- IL22RA1 interacts with IL22 (physical association). x-ray crystallography, PMID 18599299; affinity chromatography technology, PMID 10875937